MNXR157038: Modeling: exchange reaction, photon absorption (420nm-440nm)

Reaction: Photon (420nm-440nm) [side 1] = Photon (420nm-440nm) [side 2]
Mass and charge balanced. Transport between compartments.
Compounds:
- Photon (420nm-440nm) (MNXM1093983; biggM:photon430)

The same reaction in each source database:
- BiGG EX_photon430_e (Modeling: exchange reaction, photon absorption (420nm-440nm)): Photon (420nm-440nm) [model boundary] = Photon (420nm-440nm) [extracellular]
